Pathway: candicidin biosynthesis
Organism: Solanum lycopersicum (Tomato) (Lycopersicon esculentum)

Class: Antibiotic biosynthesis

Member: Aminodeoxychorismate synthase, chloroplastic, gene ADCS (Solyc04g049360), UniProt Q6TAS3, EC 2.6.1.85
  chorismate + L-glutamine = 4-amino-4-deoxychorismate + L-glutamate [RHEA:11672] PMID:14745019
  Location: Plastid, chloroplast
  Function: Bifunctional enzyme that catalyzes the biosynthesis of 4-amino-4-deoxychorismate (ADC) from chorismate and glutamine (PubMed:14745019). In the first step, a glutamine amidotransferase generates ammonia that is channelled between the binding sites of glutamine and chorismate and used along with chorismate in the second step, catalyzed by aminodeoxychorismate synthase, to produce ADC (PubMed:14745019). Required for the synthesis of 4-aminobenzoate (PABA), an important component in tetrahydrofolate biosynthesis (PubMed:14745019). Does not possess ADC lyase activity (PubMed:14745019).
  Evidence for the pathway: experimental (PMID:14745019)
